# CUL1
Organism: Homo sapiens
Modification: polyubiquitination
Protein name: Cullin-1

Substrates and sites (the sources may list a subunit or partner of the modifying enzyme):
1. BIRC5: Lys90 [SIGNOR; PMID 25778398]; Lys91 [SIGNOR; PMID 25778398]
2. FBXL7: Lys109 [SIGNOR; PMID 25654763]
3. FOXP3: Lys356 [SIGNOR; PMID 27432879]
4. LPCAT1: Lys221 [SIGNOR; PMID 21068446]
5. NLRP3: Lys689 [SIGNOR; PMID 26037928]
6. PDCD1: Lys233 [SIGNOR; PMID 36104103]
7. SMURF1: Lys355 [SIGNOR; PMID 21572392]; Lys357 [SIGNOR; PMID 21572392]